# 3-demethoxyubiquinol 3-hydroxylase
KEGG ortholog K06134
Symbol: coq7
EC: 1.14.99.60

Reactions catalysed
  5-Methoxy-2-methyl-3-(all-trans-polyprenyl)benzene-1,4-diol + Reduced acceptor + Oxygen <=> 3-Demethylubiquinol + Acceptor + H2O (R12067)
  2-Polyprenyl-3-methyl-6-methoxy-1,4-benzoquinone + Reduced acceptor + Oxygen <=> 2-Polyprenyl-3-methyl-5-hydroxy-6-methoxy-1,4-benzoquinone + Acceptor + H2O (R08775)

Pathways
  Ubiquinone and other terpenoid-quinone biosynthesis (map00130)
  Metabolic pathways (map01100)
  Biosynthesis of secondary metabolites (map01110)
  Biosynthesis of cofactors (map01240)

Modules
  Ubiquinone biosynthesis, prokaryotes, chorismate (+ polyprenyl-PP) => ubiquinol (M00117)

Diseases
  Distal hereditary motor neuropathies (H00856)
  Coenzyme Q10 deficiency (H00999)

Functional classification
  Enzymes > 1. Oxidoreductases > 1.14  Acting on paired donors, with incorporation or reduction of molecular oxygen > 1.14.99  Miscellaneous > 1.14.99.60  3-demethoxyubiquinol 3-hydroxylase

Genes in model organisms
  Homo sapiens (human): COQ7
  Mus musculus (house mouse): Coq7
  Drosophila melanogaster (fruit fly): Coq7
  Caenorhabditis elegans (nematode): clk-1
  Saccharomyces cerevisiae (budding yeast): CAT5
  Rattus norvegicus (rat): Coq7
  Danio rerio (zebrafish): coq7
  Schizosaccharomyces pombe (fission yeast): coq7
  Pseudomonas aeruginosa PAO1: PA0655

Cross-references
  COG: COG2941

References
  Marbois BN and Clarke CF. The COQ7 gene encodes a protein in saccharomyces cerevisiae necessary for ubiquinone biosynthesis. J Biol Chem 271:2995-3004 (1996) PMID:8621692
